Serine/threonine-protein kinase ULK3 (gene ULK3, UniProt Q6PHR2, HMDBP09469, locus 15q24.1); also called Unc-51-like kinase 3

Organism: Homo sapiens
Type: enzyme
EC: 2.7.11.1
General function: Involved in protein kinase activity
Specific function: ATP + a protein = ADP + a phosphoprotein
Domains: Pkinase (PF00069), MIT (PF04212)

Associated metabolites:
Adenosine triphosphate; ADP

Gene Ontology:
Function: protein serine/threonine kinase activity; protein kinase activity; atp binding; adenyl ribonucleotide binding; adenyl nucleotide binding; nucleoside binding; binding; catalytic activity; purine nucleoside binding; kinase activity; transferase activity, transferring phosphorus-containing groups; transferase activity
Process: protein amino acid phosphorylation; phosphorylation; phosphate metabolic process; phosphorus metabolic process; metabolic process; cellular metabolic process

References:
PMID 14702039, PMID 15489334, PMID 18691976, PMID 17974005, PMID 16572171